Organism: Homo sapiens

Regulation collected from pathway and interaction resources:
- [this gene product] ([this gene product]) activates [this gene product] [CancerCellMap, HINT, HPRD, HPRD-phos, NetPath, PhosphoSite, SIGNOR, SPIKE, dbPTM, iPTMnet, phosphoELM; PMID 9341198, 11157475, 14993658, 18088087, 18691976, 19901323, 20068231, 9171348, 11744621, 11943772, 10415030, 17081983, 8530369, 11071635, 11131153, 11389892, 11809733, 11823534, 11825908, 16556602, 19171907, 19285079, 7525568, 8395016, 8666899, 9020138, 9973406, 15148289, 18070987, 18083107, 19534553, 7935444]
- CSK (Tyrosine-protein kinase CSK) inhibits (majority of sources) or activates [this gene product] [Adhesome, Cui2007, HPRD, HPRD-phos, Kinexus, NCI-PID, PhosphoNetworks, PhosphoPoint, PhosphoSite, REACH, SIGNOR, Wang, iPTMnet, phosphoELM; PMID 10415030, 10592173, 8612628, 8794770, 9171348, 16497976, 18452278, 18669648, 18691976, 19651622, 19901323, 20068231, 1722201, 11489946, 14967142, 15626731, 16537894, 22711887]
- MATK (Megakaryocyte-associated tyrosine-protein kinase) inhibits [this gene product] [HPRD, HPRD-phos, PhosphoPoint, PhosphoSite, SIGNOR, iPTMnet, phosphoELM; PMID 16497976, 18452278, 18669648, 18691976, 19651622, 19901323, 20068231, 8612628, 1722201, 9171348, 15626731, 17575268, 18070987, 20564182, 26212012, 28958480, 29050963]
- CBL (E3 ubiquitin-protein ligase CBL) inhibits (majority of sources) or activates [this gene product] [Adhesome, BioGRID, DIP, HINT, HPRD, InnateDB, Lit-BM-17, NetPath, SPIKE, Wang; PMID 12149655, 12244174, 7721825, 8621719, 8627181, 9160881, 32707033, 7782294, 15190072, 18235045, 15304502]
- SLA (Src-like-adapter) inhibits [this gene product] [NCI-PID, Wang; PMID 10779329, 11074000, 16537894, 1696179, 18193084, 18799748, 2415973, 7477410, 7730365, 9425276, 9742401]
- EGFR (Epidermal growth factor receptor) activates [this gene product] [HINT, HPRD, InnateDB, IntAct, Lit-BM-17, PhosphoSite, REACH, SIGNOR, SPIKE, iPTMnet; PMID 16799092, 22973453, 23764002, 23866081, 24658140, 25402006, 31980649, 25071818, 17145710]
- PTPN6 (Tyrosine-protein phosphatase non-receptor type 6) inhibits [this gene product] [Adhesome, BioGRID, DEPOD, HINT, HPRD, HPRD-phos, NetPath, SIGNOR, Wang; PMID 10574931, 19171907, 22624718, 15537644, 11042209, 10488096, 12468540, 8114715, 8692915]
- SYK (Tyrosine-protein kinase SYK) activates [this gene product] [Adhesome, CA1, Cui2007, DIP, HPRD, InnateDB, KEGG, NetPath, Wang; PMID 10477689, 10592173, 11536198, 7797565, 7831290, 8621719, 9820500, 19285079, 8666899]
- PLCG1 (1-phosphatidylinositol 4,5-bisphosphate phosphodiesterase gamma-1) activates [this gene product] [Adhesome, HPRD; PMID 10586033, 1689310, 7682059, 8395016, 8657103, 8885868, 15144186]
- CD19 (B-lymphocyte antigen CD19) activates [this gene product] [Cui2007, HPRD, KEGG, NetPath, SIGNOR, SPIKE; PMID 10933394, 7568175, 7589101, 11809733, 25673924, 15187135]
- BTK (Tyrosine-protein kinase BTK) acts on [this gene product] [HPRD, KEGG, PhosphoPoint, Wang; PMID 11226282, 11598012, 8058772, 8629002, 8630736]
- CDK1 (Cyclin-dependent kinase 1) acts on [this gene product] [BioGRID, HINT, HPRD, PhosphoPoint; PMID 8910336, 8051175, 8626437, 10564259, 8084605]
- GNAI2 (Guanine nucleotide-binding protein G(i) subunit alpha-2) activates [this gene product] [NCI-PID, TCRcuration, Wang; PMID 11160627, 10753828, 11007482, 23109003, 9722546]
- SRC (Proto-oncogene tyrosine-protein kinase Src) acts on [this gene product] [Adhesome, HINT, IntAct, NetworKIN; PMID 18070987, 9169421, 22581261, 32707033, 17570479]
- GNAI1 (Guanine nucleotide-binding protein G(i) subunit alpha-1) acts on [this gene product] [TCRcuration; PMID 10753828, 11007482, 23109003, 9722546]
- GNAI3 (Guanine nucleotide-binding protein G(i) subunit alpha-3) acts on [this gene product] [TCRcuration; PMID 10753828, 11007482, 23109003, 9722546]
- PTK2B (Protein-tyrosine kinase 2-beta) activates [this gene product] [Adhesome, HPRD, InnateDB, NCI-PID, TCRcuration, Wang; PMID 11311138, 18453587, 23109003, 9148935]
- PTPRC (Receptor-type tyrosine-protein phosphatase C) inhibits (majority of sources) or activates [this gene product] [DEPOD, HPRD, HPRD-phos, NCI-PID, NetPath, SIGNOR, SPIKE, Wang; PMID 10415030, 7499277, 12393728, 7525568]
- S1PR1 (Sphingosine 1-phosphate receptor 1) activates [this gene product] [NCI-PID, Wang; PMID 11230698, 11709084, 11726541, 17349748]
- KIT (Mast/stem cell growth factor receptor Kit) activates [this gene product] [CancerCellMap, HINT, HPRD, InnateDB, Lit-BM-17, NetPath, PhosphoPoint, SPIKE, Wang; PMID 11825908, 9341198, 24728074]
- PTK2 (Focal adhesion kinase 1) acts on [this gene product] [Adhesome, HINT, HPRD, InnateDB, Lit-BM-17, NetPath, PhosphoPoint, SPIKE; PMID 11389892, 9169439, 25814554]
- AXL (Tyrosine-protein kinase receptor UFO) acts on [this gene product] [PhosphoSite; PMID 20205385, 23764002]
- CDK2 (Cyclin-dependent kinase 2) acts on [this gene product] [HPRD, PhosphoPoint; PMID 10432313, 8806683]
- JAK2 (Tyrosine-protein kinase JAK2) acts on [this gene product] [HPRD, PhosphoPoint, REACH; PMID 9573010, 19234487]
- MAP3K3 (Mitogen-activated protein kinase kinase kinase 3) acts on [this gene product] [PhosphoPoint, SPIKE; PMID 14743216, 17145710]
- PRKCA (Protein kinase C alpha type) activates [this gene product] [Adhesome; PMID 10592173, 16713446]
- PRKCD (Protein kinase C delta type) activates [this gene product] [HPRD, PhosphoPoint, Wang; PMID 10945993, 7575560]
- CASP7 (Caspase-7) inhibits [this gene product] [HPRD, SPIKE; PMID 12586738]
- CASP9 (Caspase-9) inhibits [this gene product] [HPRD, SPIKE; PMID 12586738]
- CSF1R (Macrophage colony-stimulating factor 1 receptor) acts on [this gene product] [HPRD, PhosphoPoint; PMID 7636265]
- CSNK1G1 (Casein kinase I isoform gamma-1) activates [this gene product] [PhosphoSite, SIGNOR; PMID 33004926]
- CSNK1G2 (Casein kinase I isoform gamma-2) activates [this gene product] [PhosphoSite, SIGNOR; PMID 33004926]
- CSNK1G3 (Casein kinase I isoform gamma-3) activates [this gene product] [PhosphoSite, SIGNOR; PMID 33004926]
- MAP4K1 (Mitogen-activated protein kinase kinase kinase kinase 1) acts on [this gene product] [HPRD, PhosphoPoint; PMID 11514608]
- MAPK3 (Mitogen-activated protein kinase 3) acts on [this gene product] [HPRD, NetPath, PhosphoPoint, SPIKE; PMID 11131153]
- NEDD4 (E3 ubiquitin-protein ligase NEDD4) inhibits [this gene product] [SIGNOR; PMID 10683340]
- PRKCQ (Protein kinase C theta type) acts on [this gene product] [HPRD, PhosphoPoint; PMID 11358993]
- PRKDC (DNA-dependent protein kinase catalytic subunit) acts on [this gene product] [HPRD, PhosphoPoint; PMID 9748231]
- PTPN13 (Tyrosine-protein phosphatase non-receptor type 13) activates [this gene product] [NCI-PID, Wang; PMID 11983165]
- PTPRA (Receptor-type tyrosine-protein phosphatase alpha) inhibits [this gene product] [DEPOD, SIGNOR; PMID 15537644]
- PTPRJ (Receptor-type tyrosine-protein phosphatase eta) acts on [this gene product] [DEPOD; PMID 20345711]
- PTPRO (Receptor-type tyrosine-protein phosphatase O) inhibits [this gene product] [SIGNOR; PMID 20564182]
- Signalling regulators without a cited paper, each activates [this gene product]: CRIPTO, EFNB1, EPHB1, EPHB2, GNB1, GNG2, GPC1, KITLG, KLRG1, LPAR1, LPAR2, LPAR3, PDGFB, PDGFD, PDGFRB [Wang]; GRIA1, IGHV4-38-2, IGHV4-39 [KEGG]
- Signalling regulators without a cited paper, each acts on [this gene product]: FYN [PhosphoPoint]
- Signalling regulators without a cited paper, each inhibits [this gene product]: GNAO1, GNAZ, IBTK, RGS1, SH3BP5 [Wang]
- AR (Androgen receptor) regulates transcription of [this gene product] [HTRIdb; PMID 20610535]
- ELF1 (ETS-related transcription factor Elf-1) induces transcription of [this gene product] [ExTRI, GOA; PMID 8756667]
- NANOG (Homeobox protein NANOG) induces transcription of [this gene product] [NTNU.Curated; PMID 22378194]
- Transcription factors without a cited paper, each regulates transcription of [this gene product]: CREB1 [ReMap, RegNetwork, TRED, DoRothEA confidence B]; POU2F1 [JASPAR, RegNetwork, TRED, DoRothEA confidence C]; POU2F2 [JASPAR, ReMap, RegNetwork, TRED, DoRothEA confidence B]
- hsa-miR-3607-3p targets the mRNA of [this gene product] [ncRDeathDB; PMID 24817628]
- hsa-miR-3607-5p targets the mRNA of [this gene product] [ncRDeathDB; PMID 24817628]
- Small molecules without a cited paper, each acts on [this gene product]: 123631, 176870, 216239, 24821094, 25141092, 3062316, 5291, 5328940 [CancerDrugsDB]
- Phosphorylation at Ser13 by CSNK1G3 [PhosphoSite, SIGNOR; PMID 33004926]; CSNK1G1 [PhosphoSite, SIGNOR; PMID 33004926]; CSNK1G2 [PhosphoSite, SIGNOR; PMID 33004926]
- Phosphorylation at Tyr32 by EGFR [PhosphoSite, REACH, SIGNOR; PMID 23764002, 25071818]
- Dephosphorylation at Tyr397 by PTPN6 [HPRD, SIGNOR; PMID 11042209, 15537644]; PTPRA [SIGNOR; PMID 15537644]; PTPRC [HPRD, SIGNOR; PMID 10415030]
- Phosphorylation at Tyr397 by [this gene product] [HPRD, KEA, PhosphoSite, RLIMS-P, Reactome, SIGNOR, phosphoELM; PMID 18088087, 18691976, 19901323, 20068231, 9171348, 10415030, 17081983, 8530369, 23422267, 27756880]; PTPRC [NCI-PID, SIGNOR; PMID 10415030, 7499277]; PTPN6 [SIGNOR; PMID 15537644]; PTPRA [SIGNOR; PMID 15537644]; AXL [PhosphoSite]
- Dephosphorylation at Tyr508 by PTPRC [HPRD; PMID 10415030]; PTPRJ [DEPOD; PMID 20345711]
- Phosphorylation at Tyr508 by CSK [HPRD, KEA, PhosphoNetworks, PhosphoSite, REACH, SIGNOR, phosphoELM; PMID 16497976, 18452278, 18669648, 18691976, 19651622, 19901323, 20068231, 8612628, 10415030, 1722201, 9171348, 15626731, 22711887]; MATK [HPRD, KEA, PhosphoSite, SIGNOR, phosphoELM; PMID 16497976, 18452278, 18669648, 18691976, 19651622, 19901323, 20068231, 8612628, 1722201, 9171348]; PTPRC [SIGNOR; PMID 10415030]; [this gene product] [PhosphoSite]
- Binding partners, no direction known: ADAM15 [DOMINO, HINT, HPRD, IntAct, SPIKE; PMID 16374509, 25825872]; DNM2 [NetPath, SPIKE, Wang; PMID 16556602]; FASLG [HINT, Lit-BM-17; PMID 17164290, 19807924]; FCER1A [Cui2007, Wang]; IL6ST [NetPath, SPIKE, Wang; PMID 9406996]; ITGB1 [Adhesome, HINT; PMID 14593208, 20159608]; PAK2 [DOMINO, HPRD, SPIKE; PMID 16374509]; SH3KBP1 [Adhesome, InnateDB; PMID 15707590]; SPHK2 [HPRD, SPIKE; PMID 16316995, 17145710]

Intercellular roles and location: adhesion, cell adhesion, intracellular, plasma membrane, receptor
SIGNOR pathways: B-cell activation; EBV infection
NetPath pathways: B cell receptor (BCR); Epidermal growth factor receptor (EGFR); Interleukin-2 (IL-2); Interleukin-3 (IL-3); Interleukin-5 (IL-5); Interleukin-6 (IL-6); Kit Receptor; Prolactin; Receptor activator of nuclear factor kappa-B ligand (RANKL); T Cell Receptor (TCR); Thymic stromal lymphopoietin (TSLP)
SignaLink pathways: B-cell receptor; Innate immune pathways; T-cell receptor

Target: LYN
Identifier: P07948
Protein name: Tyrosine-protein kinase Lyn